Peroxisome proliferator-activated receptor gamma (PPARG, UniProt P37231)

Organism: Homo sapiens

Function
Receptor that binds peroxisome proliferators such as hypolipidemic drugs and fatty acids. Once activated by a ligand, the receptor binds to a promoter element in the gene for acyl-CoA oxidase and activates its transcription. It therefore controls the peroxisomal beta-oxidation pathway of fatty acids. Key regulator of adipocyte differentiation and glucose homeostasis